# Metoprolol Metabolic pathway (PW125907)

Organism: Homo sapiens
Category: Metabolic

## Description
Metoprolol goes through significant first-pass hepatic metabolism which covers around 50% of the administered dose. The metabolism of metoprolol is mainly driven by the activity of CYP2D63 and to a lesser extent due to the activity of CYP3A4. The metabolism of metoprolol is mainly represented by reactions of hydroxylation and O-demethylation.

## Proteins
Cytochrome P450 2D6 (CYP2D6, P10635); Cytochrome P450 3A4 (CYP3A4, P08684); Cytochrome P450 2C19 (CYP2C19, P33261)

## Compounds and other labels in the diagram
Metoprolol

## References
PMID 24203711